Relations of Homo sapiens KCNK4 in HumanCyc, through Pathway Commons
Pathway Commons derived these pairs by rule from the database's reactions. Any PMIDs belong to those reactions, and may not test the pair.

KCNK4 catalyses a step that follows the step catalysed by SLC24A1.
KCNK4 catalyses a step that precedes the step catalysed by SLC24A1.
KCNK4 controls transport of the chemical potassium(1+) [PMID 9023774, 9230439, 9452476, 9831708, 10025409, 10219239 and 51 more].